# ZBTB44 protein (gene ZBTB44, UniProt A6QNQ1, BMDBP01654)

Organism: Bos taurus
Type: enzyme
General function: Involved in nucleic acid binding

## Associated metabolites
trans-Aconitic acid; Zinc